Automatic matches of the figure's words to Homo sapiens gene names (unchecked): IL10, IL6, TGFA, IL1B, CGAS

Caption: cGAS-STING can transform a cold tumor into a hot tumor and promote tumor cell apoptosis. The immunosuppressive microenvironment comprises primarily immature dendritic cells, immunosuppressive Treg cells, and M2 tumor-associated macrophages, alongside chemical factors such as IL-10 and TGF-β released by tumor cells. These immunosuppressive elements collaborate to curtail the efficacy of targeted therapies like traditional chemotherapy and radiotherapy, thereby fostering tumor progression, dissemination, and evasion of immune surveillance. Through the release of IFNs and NF-κB, the cGAS-STING pathway facilitates the maturation of dendritic cells, the recruitment of cytotoxic CD8+ T cells, the polarization of M2 tumor-associated macrophages toward the M1 phenotype, and the augmentation of inflammatory cytokine secretion. Consequently, the immunosuppressive microenvironment undergoes a transition into an immune-supportive milieu, thereby enhancing the therapeutic outcomes against tumors and prompting tumor cell apoptosis. cGAS cyclic GMP–AMP synthase; STING stimulator of interferon genes; IFN interferon; NF-kB nuclear factor kappa B; NK cells natural killer cells; TAM tumor-associated macrophages. The cGAS-STING pathway in gastric cancer
Paper: The cGAS/STING Pathway—A New Potential Biotherapeutic Target for Gastric Cancer?. Mengxiang Tian, et al. J Pers Med. 2024 Jul;14(7). PMC11277918, F2
Pathway figure: cGAS-STING can transform a cold tumor into a hot tumor and promote tumor cell apoptosis
